# KITLG
Type: protein
Organism: Homo sapiens
Identifier: P21583
Protein name: Kit ligand

Targets:
KITLG up-regulates KIT by binding. PMID 1698556
KITLG up-regulates the activity of KIT by binding. PMID 17259966